N-acetyllactosaminide beta-1,3-N-acetylglucosaminyltransferase (gene B3GNT1, UniProt Q5EA01, BMDBP01298)

Organism: Bos taurus
Type: enzyme
EC: 2.4.1.-
General function: Involved in N-acetyllactosaminide beta-1,3-N-acetylgluc
Specific function: Can initiate the synthesis or the elongation of the linear poly-N-acetyllactosaminoglycans

Associated metabolites:
Uridine diphosphate-N-acetylglucosamine

Pathways:
Protein glycosylation; Protein modification